CBFA2T3 (CBFA2/RUNX1 partner transcriptional co-repressor 3)
Homo sapiens, OmniPath curated transcription factor targets

Targets, with the resources that list them (2):
- TCF12 (transcription factor 12): CollecTRI, TRRUST; PMID 18456661
- ZNF652 (zinc finger protein 652): CollecTRI, TRRUST; PMID 20116376
